ADI1 (SGD:S000004611)
Organism: Saccharomyces cerevisiae S288C
Type: Gene Ontology causal activity model

Annotated activities:
- ADI1 has acireductone dioxygenase (Ni2+-requiring) activity [mutant phenotype: PMID 15938715]
- ADI1 acts in L-methionine cycle [mutant phenotype: PMID 15938715]
Other statements:
- ADI1 (located in cytoplasm) [high throughput direct assay: PMID 14562095]
- ADI1 (located in nucleus) [high throughput direct assay: PMID 14562095]